MNXR157867: Tripeptide transport

Reaction: Glycine-glycine-glutamine tripeptide (MNXM1093069) [side 1] + H(+) (MNXM1) [side 1] + ADP (MNXM40333) [side 1] + phosphate (MNXM9) [side 1] = Glycine-glycine-glutamine tripeptide (MNXM1093069) [side 2] + ATP (MNXM3) [side 1] + H2O (WATER) [side 1]
Mass and charge balanced. Transport between compartments.
Compounds:
- Glycine-glycine-glutamine tripeptide (MNXM1093069; biggM:glyglygln)
- H(+) (MNXM1; mnx:PROTON), H, charge 1, SMILES [H+]
- ADP (MNXM40333; chebi:456216), C10H12N5O10P2, charge -3, SMILES NC1=NC=NC2=C1N=CN2[C@@H]1O[C@H](COP(=O)([O-])OP(=O)([O-])[O-])[C@@H](O)[C@H]1O
- phosphate (MNXM9; chebi:43474), HO4P, charge -2, SMILES [H]OP(=O)([O-])[O-]
- ATP (MNXM3; chebi:30616), C10H12N5O13P3, charge -4, SMILES NC1=NC=NC2=C1N=CN2[C@@H]1O[C@H](COP(=O)([O-])OP(=O)([O-])OP(=O)([O-])[O-])[C@@H](O)[C@H]1O
- H2O (WATER; mnx:WATER), H2O, charge 0, SMILES [H]O[H]

The same reaction in each source database:
- BiGG GLYGLYGLNtr (Tripeptide transport): ADP C10H12N5O10P2 [cytosol] + H+ [cytosol] + Phosphate [cytosol] + Glycine-glycine-glutamine tripeptide [cytosol] = ATP C10H12N5O13P3 [cytosol] + H2O H2O [cytosol] + Glycine-glycine-glutamine tripeptide [extracellular]
